# Coatomer complex

Organism: Oryctolagus cuniculus
Source: CORUM
Cell line: liver
Purification: affinity chromatography technologies; coimmunoprecipitation; cosedimentation through density gradients
Reference: PMID 9482852

The coatomer complex is described as a cytosolic complex of seven subunits alpha- to zeta-coat proteins (COPs), that with ADP ribosylation factor (ARF1) cover the surface of COPI-coated vesicles. Since the proteins from rabbit were not available in the UniProt database at the time of annotation, the orthologous proteins from mouse were used.

Subunits (7):
- COPE (coat protein complex I subunit epsilon): Coatomer subunit epsilon
- COPB2 (coat protein complex I subunit beta 2): Coatomer subunit beta'
- COPZ1 (coat protein complex I subunit zeta 1): Coatomer subunit zeta-1
- ARCN1 (archain 1 coat protein complex I subunit delta): Coatomer subunit delta
- COPG1 (coat protein complex I subunit gamma 1): Coatomer subunit gamma-1
- COPB1 (coat protein complex I subunit beta 1): Coatomer subunit beta
- COPA (coat protein complex I subunit alpha): Coatomer subunit alpha

Functions: protein transport; protein transporter activity; membrane budding; vesicle organization; transport vesicle; cytoplasm
